MNXR158274: HMR 0243

Reaction: H(+) (MNXM1) [side 1] + ADP (MNXM40333) [side 1] + (10Z)-heptadecenoic acid (MNXM727337) [side 2] + phosphate (MNXM9) [side 1] = ATP (MNXM3) [side 1] + (10Z)-heptadecenoic acid (MNXM727337) [side 1] + H2O (WATER) [side 1]
Mass and charge balanced. Transport between compartments.
Compounds:
- H(+) (MNXM1; mnx:PROTON), H, charge 1, SMILES [H+]
- ADP (MNXM40333; chebi:456216), C10H12N5O10P2, charge -3, SMILES NC1=NC=NC2=C1N=CN2[C@@H]1O[C@H](COP(=O)([O-])OP(=O)([O-])[O-])[C@@H](O)[C@H]1O
- (10Z)-heptadecenoic acid (MNXM727337; chebi:75094), C17H32O2, charge 0, SMILES CCCCCC/C=C\CCCCCCCCC(=O)O
- phosphate (MNXM9; chebi:43474), HO4P, charge -2, SMILES [H]OP(=O)([O-])[O-]
- ATP (MNXM3; chebi:30616), C10H12N5O13P3, charge -4, SMILES NC1=NC=NC2=C1N=CN2[C@@H]1O[C@H](COP(=O)([O-])OP(=O)([O-])OP(=O)([O-])[O-])[C@@H](O)[C@H]1O
- H2O (WATER; mnx:WATER), H2O, charge 0, SMILES [H]O[H]

The same reaction in each source database:
- BiGG HMR_0243 (HMR 0243): ADP C10H12N5O10P2 [cytosol] + H+ [cytosol] + Phosphate [cytosol] + 10Z-Heptadecenoic Acid [extracellular] = ATP C10H12N5O13P3 [cytosol] + H2O H2O [cytosol] + 10Z-Heptadecenoic Acid [cytosol]
- VMH HMR_0243: Water [cytosol] + ATP [cytosol] + 10Z-Heptadecenoic acid [cytosol] => h [cytosol] + ADP [cytosol] + hydrogenphosphate [cytosol] + 10Z-Heptadecenoic acid [extracellular]
